Curated chemical-gene interactions, Comparative Toxicogenomics Database
Organism: Magallana gigas

The compound results in decreased activity of protein:
- ACHE (PMID 15683842)

Compound: Malathion (MeSH D008294)
